MNXR129520: beta-lactamase

Reaction: CGP-31608A (MNXM167411) + H2O (WATER) = Substituted beta-amino acid (MNXM740674)
Not balanced or not checked.
Compounds:
- CGP-31608A (MNXM167411; sabiorkM:25085)
- H2O (WATER; mnx:WATER), H2O, charge 0, SMILES [H]O[H]
- Substituted beta-amino acid (MNXM740674; sabiorkM:6865)
EC numbers: 3.5.2.6 (beta-lactamase)

The same reaction in each source database:
- SABIO-RK 10211: H2O + CGP-31608A = Substituted beta-amino acid
